MNXR175706: R424-RXN.c

Reaction: 4-oxahomoadamantan-5-one (MNXM10232) + NADH (MNXM10) + H(+) (MNXM1) + O2 (MNXM735438) = NAD(+) (MNXM8) + 1-hydroxy-4-oxahomoadamantan-5-one (MNXM9614) + H2O (WATER)
Mass and charge balanced.
Compounds:
- 4-oxahomoadamantan-5-one (MNXM10232; chebi:20462), C10H14O2, charge 0, SMILES O=C1OC2CC3CC(C2)CC1C3
- NADH (MNXM10; chebi:57945), C21H27N7O14P2, charge -2, SMILES NC(=O)C1=CN([C@@H]2O[C@H](COP(=O)([O-])OP(=O)([O-])OC[C@H]3O[C@@H](N4C=NC5=C4N=CN=C5N)[C@H](O)[C@@H]3O)[C@@H](O)[C@H]2O)C=CC1
- H(+) (MNXM1; mnx:PROTON), H, charge 1, SMILES [H+]
- O2 (MNXM735438; chebi:15379), O2, charge 0, SMILES O=O
- NAD(+) (MNXM8; chebi:57540), C21H26N7O14P2, charge -1, SMILES NC(=O)C1=CC=C[N+]([C@@H]2O[C@H](COP(=O)([O-])OP(=O)([O-])OC[C@H]3O[C@@H](N4C=NC5=C4N=CN=C5N)[C@H](O)[C@@H]3O)[C@@H](O)[C@H]2O)=C1
- 1-hydroxy-4-oxahomoadamantan-5-one (MNXM9614; chebi:19051), C10H14O3, charge 0, SMILES O=C1OC2CC3CC1CC(O)(C3)C2
- H2O (WATER; mnx:WATER), H2O, charge 0, SMILES [H]O[H]
EC numbers: 1.14.-.-

The same reaction in each source database:
- ModelSEED rxn20723 (R424-RXN.c): NADH + O2 + H+ + 4-oxahomoadamantan-5-one = H2O + NAD + 1-hydroxy-4-oxahomoadamantan-5-one
